RHEA:19733: bacteriochlorophyllide-a dehydrogenase

Enzyme classification: EC 1.1.1.396, bacteriochlorophyllide-a dehydrogenase
Equation: 3-deacetyl-3-(1-hydroxyethyl)bacteriochlorophyllide a + NAD(+) = bacteriochlorophyllide a + NADH + H(+)
Left side:
- 3-deacetyl-3-(1-hydroxyethyl)bacteriochlorophyllide a [3-(1-hydroxyethyl)bacteriochlorophyllide a(2−)]: CHEBI:90791; formula C35H36MgN4O6, charge -2; SMILES CC[C@H]1C2=Cc3c(C)c4c5n3[Mg-2]36n7c(c(C)c(C(C)O)c7=CC(=[N+]23)[C@@H]1C)=CC1=[N+]6C(=C5[C-](C(=O)OC)C4=O)[C@@H](CCC(=O)[O-])[C@@H]1C
- NAD(+) [NAD(1−)]: CHEBI:57540; formula C21H26N7O14P2, charge -1; SMILES NC(=O)c1ccc[n+]([C@@H]2O[C@H](COP(=O)([O-])OP(=O)([O-])OC[C@H]3O[C@@H](n4cnc5c(N)ncnc54)[C@H](O)[C@@H]3O)[C@@H](O)[C@H]2O)c1
Right side:
- bacteriochlorophyllide a [bacteriochlorophyllide a(2−)]: CHEBI:90795; formula C35H34MgN4O6, charge -2; SMILES CC[C@H]1C2=Cc3c(C)c4c5n3[Mg-2]36n7c(c(C)c(C(C)=O)c7=CC(=[N+]23)[C@@H]1C)=CC1=[N+]6C(=C5[C-](C(=O)OC)C4=O)[C@@H](CCC(=O)[O-])[C@@H]1C
- NADH [NADH(2−)]: CHEBI:57945; formula C21H27N7O14P2, charge -2; SMILES NC(=O)C1=CN([C@@H]2O[C@H](COP(=O)([O-])OP(=O)([O-])OC[C@H]3O[C@@H](n4cnc5c(N)ncnc54)[C@H](O)[C@@H]3O)[C@@H](O)[C@H]2O)C=CC1
- H(+) [hydron]: CHEBI:15378; formula H, charge 1; SMILES [H+]
Reaction SMILES (left to right): CC[C@H]1/C2=C/C3=C(\C)C4=C5C(=C6[C@@H](CCC(=O)[O-])[C@H](C)C7=[N+]6[Mg-2]6(N53)N3/C(=C\7)C(C)=C(C(C)O)/C3=C/C(=[N+]26)[C@@H]1C)[C-](C(=O)OC)C4=O.NC(=O)C1=CC=C[N+]([C@@H]2O[C@H](COP(=O)([O-])OP(=O)([O-])OC[C@H]3O[C@@H](N4C=NC5=C4N=CN=C5N)[C@H](O)[C@@H]3O)[C@@H](O)[C@H]2O)=C1>>CC[C@H]1/C2=C/C3=C(\C)C4=C5C(=C6[C@@H](CCC(=O)[O-])[C@H](C)C7=[N+]6[Mg-2]6(N53)N3/C(=C\7)C(C)=C(C(C)=O)/C3=C/C(=[N+]26)[C@@H]1C)[C-](C(=O)OC)C4=O.NC(=O)C1=CN([C@@H]2O[C@H](COP(=O)([O-])OP(=O)([O-])OC[C@H]3O[C@@H](N4C=NC5=C4N=CN=C5N)[C@H](O)[C@@H]3O)[C@@H](O)[C@H]2O)C=CC1.[H+]
Status: approved, chemically balanced.
Gene Ontology function: GO:0036354 bacteriochlorophyllide-a dehydrogenase activity
Cross-references: MetaCyc RXN-8787; KEGG R09055

Enzymes curated in Swiss-Prot (4 proteins, 4 organisms):
- Chlorobaculum tepidum (strain ATCC 49652 / DSM 12025 / NBRC 103806 / TLS) (Chlorobium tepidum): bchC, Bacteriochlorophyllide-a dehydrogenase (Q8KCJ7; physiological direction left-to-right; experimental; PMID:26088139, PMID:30908616)
- Rhodobacter capsulatus (Rhodopseudomonas capsulata): bchC, Bacteriochlorophyllide-a dehydrogenase (P0CY54; physiological direction left-to-right; experimental; PMID:30908616)
- Cereibacter sphaeroides (strain ATCC 17023 / DSM 158 / JCM 6121 / CCUG 31486 / LMG 2827 / NBRC 12203 / NCIMB 8253 / ATH 2.4.1.) (Rhodobacter sphaeroides): bchC, Bacteriochlorophyllide-a dehydrogenase (Q02430; physiological direction left-to-right; by similarity)
- Rhodobacter capsulatus (strain ATCC BAA-309 / NBRC 16581 / SB1003): bchC, Bacteriochlorophyllide-a dehydrogenase (D5AP79; physiological direction left-to-right; by similarity)

Literature: PMID:26088139, PMID:8437569, PMID:2555268
